Insulin-like growth factor (IGF)/IGF-1R signaling pathway in the development of liver disease
The Role of IGF/IGF-1R Signaling in Hepatocellular Carcinomas: Stemness-Related Properties and Drug Resistance. Mai-Huong Thi Ngo, et al. Int J Mol Sci. 2021 Feb;22(4):1931. PMC7919800, F1

The insulin-like growth factor (IGF)/IGF-1R signaling pathway in the development of liver disease. During the initiation of liver diseases caused by hepatitis virus infection, obesity, alcohol, or toxins, hepatocytes increase the release of inflammatory cytokines, such as IL -6. IL-6 can also be secreted by Kupffer cells after hepatitis B virus (HBV) infection, activating the IGF/IGF-1R signaling pathway. Released cytokines recruit TAMs and CAFs to the hepatocytes, leading to cirrhosis formation. IGF/IGF-1R signaling is activated following disease progression. Meanwhile, the levels of IGF-1, IGF-2, Insulin-like growth factor binding proteins (IGFBPs), and IGFBP proteases can change. Cirrhosis in the liver may develop into hepatocellular carcinoma (HCC). In HCC, more TAMs and CAFs are recruited to the cancer microenvironment and hypoxia occurs in the liver. Furthermore, the expression of IGF-1, IGF-2, IGF-1R, and IL-6 increase.

Automatic matches of the figure's words to Homo sapiens gene names (unchecked): IGF1, IGF2, IGF1R, TAM, NDUFA13
